Relations of Homo sapiens ATP5PF in Recon X, through Pathway Commons
Pathway Commons derived these pairs by rule from the database's reactions. Any PMIDs belong to those reactions, and may not test the pair.

ATP5PF catalyses a step that follows the step catalysed by AK2 [PMID 195572, 8843353, 9434148, 11485571, 11959398, 12110673 and 1 more]; AK3 [PMID 11485571, 11959398, 12110673, 15528193]; NME4 [PMID 9098850, 9099850, 11959398, 12110673, 15528193].
ATP5PF catalyses a step that precedes the step catalysed by NME4 [PMID 9098850, 9099850, 11959398, 12110673, 15528193].
ATP5PF controls consumption of ADP [PMID 11959398, 12110673, 15528193]; hydrogenphosphate [PMID 11959398, 12110673, 15528193].
ATP5PF controls production of ATP(4-) [PMID 11959398, 12110673, 15528193].
ATP5PF is in a complex with ATP5F1A [PMID 12110673, 14681455, 25938092, 26297831]; ATP5F1B [PMID 12110673, 14681455, 25938092, 26297831]; ATP5F1C [PMID 12110673, 14681455, 25938092, 26297831]; ATP5F1D [PMID 12110673, 14681455, 25938092, 26297831]; ATP5F1E [PMID 12110673, 14681455, 25938092, 26297831]; ATP5MC1 [PMID 12110673, 14681455, 25938092, 26297831]; ATP5MC2 [PMID 14681455, 25938092, 26297831]; ATP5MC3 [PMID 14681455, 25938092, 26297831]; ATP5ME [PMID 12110673, 14681455, 25938092, 26297831]; ATP5MF [PMID 12110673, 14681455, 25938092, 26297831]; ATP5MG [PMID 12110673, 14681455, 25938092, 26297831]; ATP5PB [PMID 12110673, 14681455, 25938092, 26297831]; ATP5PD [PMID 12110673, 14681455, 25938092, 26297831]; NSF.